# SNARE complex (Napa, RINT1, Scfd1, Sec22b, Stx18, USE1, ZW10)
Organism: Mammalia
Source: CORUM 5.0

Subunits:
- Napa
- RINT1
- Scfd1
- Sec22b
- Stx18
- USE1
- ZW10